Relations of Homo sapiens ELAVL1 in PhosphoSitePlus, through Pathway Commons

ELAVL1 has its phosphorylation controlled by AKT1 [PMID 17317627, 21745814, 23186163, 24865968, 32929216, 36968077]; CDK1 [PMID 17924679, 18220336, 18234856, 18593881, 18669648, 18847512 and 41 more]; CDK2 [PMID 17924679, 18220336, 18234856, 18593881, 18669648, 18847512 and 41 more]; CDK5 [PMID 17924679, 18220336, 18234856, 18593881, 18669648, 18847512 and 41 more]; CDK6 [PMID 17924679, 18220336, 18234856, 18593881, 18669648, 18847512 and 41 more]; CHEK2 [PMID 17317627, 19528229, 21745814, 21862584, 23186163, 24865968 and 4 more]; CHUK [PMID 23115237]; JAK3 [PMID 15592455, 17360941, 20068231, 20090780, 20190765, 21403953 and 9 more]; MAPK14 [PMID 17317627, 19528229, 21745814, 21862584, 24865968, 24968827 and 2 more]; MAPK8 [PMID 17392515, 18285462, 19528229, 20086103, 23115237, 23978401 and 4 more]; PRKCA [PMID 17392515, 18285462, 19528229, 20086103, 21310943, 23115237 and 8 more]; PRKCD [PMID 17392515, 18285462, 19528229, 20086103, 21310943, 23115237 and 8 more].
ELAVL1 has its state changed by CHEK2 [PMID 17317627, 19528229, 21745814, 21862584, 23186163, 24865968 and 4 more]; JAK3 [PMID 15592455, 17360941, 20068231, 20090780, 20190765, 21403953 and 9 more].